MNXR143844: paromamine glucosyltransferase

Reaction: UDP + H(+) + 3''-deamino-3''-hydroxykanamycin C = paromamine + UDP-alpha-D-glucose
Mass and charge balanced.
EC numbers: 2.4.1.-; 2.4.1.301 (2'-deamino-2'-hydroxyneamine 1-alpha-D-kanosaminyltransferase)

The same reaction in each source database:
- MetaCyc RXN-13164: UDP-alpha-D-glucose + paromamine => 3''-deamino-3''-hydroxykanamycin C + UDP + H+
- Rhea 35927: paromamine + UDP-alpha-D-glucose = 3''-deamino-3''-hydroxykanamycin C + UDP + H(+)
- ModelSEED rxn23433 (paromamine glucosyltransferase; RXN-13164.c): Paromamine + UDP-GLUCOSE = UDP + 6-O-Glc-paromamine
- ModelSEED rxn37183 (paromamine glucosyltransferase; RXN-13164.c.metaexp.CPD-12575): UDP-glucose + Paromamine = UDP + 6-O-Glc-paromamine
